pralidoxime
Danio rerio, Comparative Toxicogenomics Database, MeSH C028797

Interactions in context:
- pralidoxime inhibits the reaction [O,O-diethyl O-3,5,6-trichloro-2-pyridyl phosphate results in increased expression of IL12A mRNA] (PMID 27655295)
- pralidoxime inhibits the reaction [O,O-diethyl O-3,5,6-trichloro-2-pyridyl phosphate results in increased expression of PTH1A mRNA] (PMID 27655295)

Effects on cell and tissue processes:
- pralidoxime inhibits the reaction [O,O-diethyl O-3,5,6-trichloro-2-pyridyl phosphate results in increased head development], in Head (PMID 27655295)
